Reaction: Fe2+ + Protoporphyrin <-> 2 H+ + Heme (SABIO-RK)

Bos taurus: ferrochelatase (EC 4.99.1.1), FECH (P22600). Source: Characterization of ferrochelatase in kidney and erythroleukemia cells (PMID 2310748).
  Protoporphyrin + Fe2+ => H+ + Heme; tissue kidney; rate law Michaelis-Menten; pH 8, 37 °C; Vmax 1.017e-06 mol s^-1 g^-1, concentration(Fe2+) 1.5e-05 M, Km(Protoporphyrin) 1.27e-05 M, concentration(Protoporphyrin) 0 to 0.0001 M
Gallus gallus: ferrochelatase (EC 4.99.1.1).
  Fe2+ + Protoporphyrin => H+ + Heme; recombinant; pH 8.1, 37 °C; concentration(Protoporphyrin) 1e-05 to 0.0001 M, Km(Fe2+) 3.3e-05 M, concentration(Fe2+) 2e-05 to 0.0002 M, Km(Protoporphyrin) 5.9e-06 M
Homo sapiens: ferrochelatase (EC 4.99.1.1).
  Fe2+ + Protoporphyrin => Heme + H+; recombinant; pH 8.1, 37 °C; Km(Protoporphyrin) 8.2e-06 M, Km(Fe2+) 9.3e-06 M, concentration(Fe2+) 2e-05 to 0.0002 M, concentration(Protoporphyrin) 1e-05 to 0.0001 M
Homo sapiens: ferrochelatase (EC 4.99.1.1), FECH (P22830). Source: Kinetic studies of human liver ferrochelatase. Role of endogenous metals (PMID 6425295).
  Protoporphyrin + Fe2+ => Heme + H+; tissue liver; inhibited by Zn2+; rate law Competitive inhibition; pH 7.6, 37 °C; Km(Fe2+) 3.5e-07 M, concentration(Protoporphyrin) 1e-06 M, Ki(Zn2+) 5.8e-07 M, concentration(Fe2+) 0 to 2e-06 M, Vmax 2.417e-09 mol s^-1 g^-1
  Protoporphyrin + Fe2+ => H+ + Heme; tissue liver; rate law Michaelis-Menten; pH 7.6, 37 °C; Km(Fe2+) 3.5e-07 M, Vmax 2.417e-09 mol s^-1 g^-1, concentration(Protoporphyrin) 1e-06 M, concentration(Fe2+) 0 to 2e-06 M
Pisum sativum: ferrochelatase (EC 4.99.1.1).
  Protoporphyrin + Fe2+ => Heme + H+; rate law Michaelis-Menten; pH 7.8, 26 °C; Vmax 2.667e-08 mol s^-1 g^-1, Km(Protoporphyrin) 5e-06 M, concentration(Protoporphyrin) 0 to 2e-05 M
Rattus norvegicus: ferrochelatase (EC 4.99.1.1).
  Fe2+ + Protoporphyrin => Heme + H+; rate law Michaelis-Menten; pH 7.8, 37 °C; Km(Protoporphyrin) 2.85e-05 M, concentration(Fe2+) 0.0001 M, Vmax 1.95e-06 mol s^-1 g^-1, concentration(unknown compound) 0.75 mg/ml, concentration(Protoporphyrin) 0 to 0.0002 M
  Fe2+ + Protoporphyrin => Heme + H+; rate law Michaelis-Menten; pH 7.8, 37 °C; concentration(Fe2+) 0 to 0.0002 M, Vmax 1.95e-06 mol s^-1 g^-1, concentration(unknown compound) 0.75 mg/ml, Km(Fe2+) 3.31e-05 M, concentration(Protoporphyrin) 5e-05 M
Xenopus laevis: ferrochelatase (EC 4.99.1.1).
  Fe2+ + Protoporphyrin => H+ + Heme; recombinant; pH 8.1, 37 °C; Km(Fe2+) 0.000166 M, Km(Protoporphyrin) 1.11e-05 M, concentration(Protoporphyrin) 1e-05 to 0.0001 M, concentration(Fe2+) 2e-05 to 0.0002 M